Organism: Neisseria flava

Sub-pathway: L-arginine from L-ornithine and carbamoyl phosphate
Step 1 of 3: Ornithine carbamoyltransferase, gene argF, UniProt O86385, EC 2.1.3.3
  carbamoyl phosphate + L-ornithine = L-citrulline + phosphate + H(+) [RHEA:19513]
  Location: Cytoplasm
  Function: Reversibly catalyzes the transfer of the carbamoyl group from carbamoyl phosphate (CP) to the N(epsilon) atom of ornithine (ORN) to produce L-citrulline.

Pathway: L-arginine biosynthesis (amino-acid biosynthesis) in Neisseria flava.
